A KEGG ortholog group

Pathways:
- Nitrogen metabolism (map00910)
- ABC transporters (map02010)

Modules:
- Nitrate assimilation (M00615)

Functional classification:
- KEGG Orthology (KO) > Brite Hierarchies > Protein families: signaling and cellular processes > Transporters
- Transporters > ABC transporters, prokaryotic type > Mineral and organic ion transporters > Nitrate/nitrite transporter

Name of this ortholog: nitrate/nitrite transport system ATP-binding protein
KEGG ortholog K15579
Symbol: nrtD, cynD

Genes in model organisms:
- Synechocystis sp. PCC 6803: nrtD

Cross-references:
- COG: COG1116
- GO: 0015112
- TC: 3.A.1.16.1 3.A.1.16.2 3.A.1.16.4

References:
- Omata T et al. Identification and characterization of a gene cluster involved in nitrate transport in the cyanobacterium Synechococcus sp. PCC7942. Mol Gen Genet 236:193-202 (1993) PMID:8437564
- Maeda S and Omata T. Substrate-binding lipoprotein of the cyanobacterium Synechococcus sp. strain PCC 7942 involved in the transport of nitrate and nitrite. J Biol Chem 272:3036-41 (1997) PMID:9006953
- Espie GS et al. Involvement of the cynABDS operon and the CO2-concentrating mechanism in the light-dependent transport and metabolism of cyanate by cyanobacteria. J Bacteriol 189:1013-24 (2007) doi:10.1128/JB.01328-06
- Frias JE et al. Nitrate assimilation gene cluster from the heterocyst-forming cyanobacterium Anabaena sp. strain PCC 7120. J Bacteriol 179:477-86 (1997) PMID:8990301
